Reaction: 7,9,12-Octaketide intermediate 1 (MNXM10409) = 3,5,7,9,11,13,15-Heptaoxo-hexadecanoyl-[acp] (MNXM26921)
Not balanced or not checked.
Compounds:
- 7,9,12-Octaketide intermediate 1 (MNXM10409; chebi:81673), C16H17O8S*, charge 0, SMILES [*]SC(=O)CC(=O)CC(=O)CC1(O)CC(=O)CC(=O)C1C(=O)CC(C)=O
- 3,5,7,9,11,13,15-Heptaoxo-hexadecanoyl-[acp] (MNXM26921; chebi:31101), C16H17O8S*, charge 0, SMILES [*]SC(=O)CC(=O)CC(=O)CC(=O)CC(=O)CC(=O)CC(=O)CC(C)=O

The same reaction in each source database:
- KEGG: 3,5,7,9,11,13,15-Heptaoxo-hexadecanoyl-[acp] <=> 7,9,12-Octaketide intermediate 1
- ModelSEED: 3,5,7,9,11,13,15-Heptaoxo-hexadecanoyl-[acp] = 7,9,12-Octaketide intermediate 1

Names: R09259

Source identifiers: KEGG R09259, ModelSEED rxn16119
MetaNetX MNXR112694
